Protein ubiquitination in Neurospora crassa (strain ATCC 24698 / 74-OR23-1A / CBS 708.71 / DSM 1257 / FGSC 987)

Class: Protein modification

Member: E3 ubiquitin-protein ligase TOM1-like, gene B11B22.010, UniProt Q9P4Z1, EC 2.3.2.26
  S-ubiquitinyl-[E2 ubiquitin-conjugating enzyme]-L-cysteine + [acceptor protein]-L-lysine = [E2 ubiquitin-conjugating enzyme]-L-cysteine + N(6)-ubiquitinyl-[acceptor protein]-L-lysine.
  Location: Nucleus
Member: DNA-dependent ATPase/E3 ubiquitin-protein ligase rad5, gene mus-41, UniProt Q7S1P9, EC 2.3.2.27, 3.6.4.-
  S-ubiquitinyl-[E2 ubiquitin-conjugating enzyme]-L-cysteine + [acceptor protein]-L-lysine = [E2 ubiquitin-conjugating enzyme]-L-cysteine + N(6)-ubiquitinyl-[acceptor protein]-L-lysine.
  ATP + H2O => ADP + phosphate + H(+) [RHEA:13065]
  Cofactors: Mg(2+), Mn(2+), Ca(2+)
  Location: Nucleus. Chromosome
  Function: Promotes two parallel branches of the DNA damage tolerance (DDT) pathway (also known as the post-replication repair (PRR) pathway) that bypass replication-blocking lesions without removing them; the translesion DNA synthesis (TLS) branch and the template-switching (TS) branch.
  Evidence for the pathway: by similarity
Member: Ubiquitin-conjugating enzyme E2 2, gene mus-8, UniProt P52493, EC 2.3.2.23
  S-ubiquitinyl-[E1 ubiquitin-activating enzyme]-L-cysteine + [E2 ubiquitin-conjugating enzyme]-L-cysteine = [E1 ubiquitin-activating enzyme]-L-cysteine + S-ubiquitinyl-[E2 ubiquitin-conjugating enzyme]-L-cysteine.
  Location: Cytoplasm. Nucleus
  Function: E2 ubiquitin-conjugating enzyme that accepts ubiquitin from the ubiquitin-activating enzyme E1 and transfers it to a E3 ubiquitin-protein ligase. Plays a role in transcription regulation by catalyzing the monoubiquitination of histone H2B to form H2BK123ub1. H2BK123ub1 gives a specific tag for epigenetic transcriptional activation and is also a prerequisite for H3K4me and H3K79me formation. Together with the E3 enzyme uvs-2/rad18, monoubiquitinates PCNA to promote two parallel branches of the DNA damage tolerance (DDT) pathway (also known as the post-replication repair (PRR) pathway) that bypasses replication-blocking lesions without removing them; PCNA monoubiquitination promotes the translesion synthesis (TLS) pathway and leads to the recruitment of translesion polymerases for lesion bypass, whereas further PCNA polyubiquitination promotes template-switching (TS) to the newly synthesized sister chromatid for synthesis past the lesion. Also involved in the N-end rule-dependent protein degradation and in sporulation (By similarity).
  Evidence for the pathway: by sequence model
Member: Peptidyl-prolyl cis-trans isomerase-like 2, gene ppi-2, UniProt Q7RXA6, EC 2.3.2.27, 5.2.1.8
  [protein]-peptidylproline (omega=180) = [protein]-peptidylproline (omega=0) [RHEA:16237]
  S-ubiquitinyl-[E2 ubiquitin-conjugating enzyme]-L-cysteine + [acceptor protein]-L-lysine = [E2 ubiquitin-conjugating enzyme]-L-cysteine + N(6)-ubiquitinyl-[acceptor protein]-L-lysine.
  Location: Nucleus
  Evidence for the pathway: by similarity
Member: E3 ubiquitin-protein ligase listerin, gene rkr-1, UniProt Q7S834, EC 2.3.2.27
  S-ubiquitinyl-[E2 ubiquitin-conjugating enzyme]-L-cysteine + [acceptor protein]-L-lysine = [E2 ubiquitin-conjugating enzyme]-L-cysteine + N(6)-ubiquitinyl-[acceptor protein]-L-lysine.
  Location: Nucleus. Cytoplasm, cytosol
  Function: E3 ubiquitin-protein ligase component of the ribosome quality control complex (RQC), a ribosome-associated complex that mediates ubiquitination and extraction of incompletely synthesized nascent chains for proteasomal degradation (PubMed:27385828). Mediates ubiquitination of proteins derived from mRNAs lacking stop codons (non-stop proteins) and other translation arrest products induced by poly-lysine sequences and tandem rare codons (PubMed:27385828). Ubiquitination leads to CDC48 recruitment for extraction and degradation of the incomplete translation product. May indirectly play a role in chromatin function and transcription (By similarity).
  Evidence for the pathway: by similarity
Member: Probable E3 ubiquitin ligase complex SCF subunit scon-2, gene scon-2, UniProt Q01277
  Function: Component of the SCF(scon-2) E3 ubiquitin ligase complex involved in the regulation of sulfur metabolite repression, probably by mediating the inactivation or degradation of the metR transcription factor.
Member: E3 ubiquitin ligase complex SCF subunit scon-3, gene scon-3, UniProt Q8NK13
  Function: Essential component of the SCF (SKP1-CUL1-F-box protein) E3 ubiquitin ligase complexes, which mediate the ubiquitination and subsequent proteasomal degradation of target proteins. Controls sulfur metabolite repression, probably by mediating the inactivation or degradation of the metR transcription factor (By similarity).
Member: E3 ubiquitin-protein ligase bre1, gene upl-1, UniProt Q7S304, EC 2.3.2.27
  S-ubiquitinyl-[E2 ubiquitin-conjugating enzyme]-L-cysteine + [acceptor protein]-L-lysine = [E2 ubiquitin-conjugating enzyme]-L-cysteine + N(6)-ubiquitinyl-[acceptor protein]-L-lysine.
  Location: Nucleus
  Function: E3 ubiquitin-protein ligase that mediates monoubiquitination of histone H2B to form H2BK123ub1. H2BK123ub1 gives a specific tag for epigenetic transcriptional activation and is also a prerequisite for H3K4me and H3K79me formation.
Member: Postreplication repair E3 ubiquitin-protein ligase rad18, gene uvs-2, UniProt P33288, EC 2.3.2.27
  S-ubiquitinyl-[E2 ubiquitin-conjugating enzyme]-L-cysteine + [acceptor protein]-L-lysine = [E2 ubiquitin-conjugating enzyme]-L-cysteine + N(6)-ubiquitinyl-[acceptor protein]-L-lysine.
  Location: Nucleus
  Evidence for the pathway: by similarity
